MetaCyc pathway class: Pyruvate Fermentation to Acetate

ModelSEED biochemistry holds 13 reactions in this class.

Broader classes: Fermentation to Acetate; Fermentation of Pyruvate; Fermentation to Short-Chain Fatty Acids; ; Carboxylate Degradation; Generation of Precursor Metabolite and Energy; Degradation/Utilization/Assimilation

Narrower classes: pyruvate fermentation to lactate

Pathways whose reactions all fall in this class (19):
- acetaldehyde biosynthesis II (1 reactions)
- acetate and ATP formation from acetyl-CoA I (2 reactions)
- acetate and ATP formation from acetyl-CoA II (1 reactions)
- acetate formation from acetyl-CoA (succinate) (1 reactions)
- L-alanine biosynthesis II (1 reactions)
- L-alanine degradation III (1 reactions)
- pyruvate fermentation to acetate and alanine (4 reactions)
- pyruvate fermentation to acetate and lactate I (4 reactions)
- pyruvate fermentation to acetate and lactate II (5 reactions)
- pyruvate fermentation to acetate I (4 reactions)
- pyruvate fermentation to acetate II (3 reactions)
- pyruvate fermentation to acetate III (3 reactions)
- pyruvate fermentation to acetate IV (3 reactions)
- pyruvate fermentation to acetate V (3 reactions)
- pyruvate fermentation to acetate VI (4 reactions)
- pyruvate fermentation to acetate VII (4 reactions)
- pyruvate fermentation to acetate VIII (2 reactions)
- pyruvate fermentation to lactate (1 reactions)
- reductive monocarboxylic acid cycle (3 reactions)